# Choline transporter-like 1
Class: transporter
Family: SLC44 choline transporter-like family
Genes: human SLC44A1; mouse Slc44a1; rat Slc44a1

Ligands:
- hemicholinium-3 (inhibitor, inhibition, non-selective; pKi 3.5-4.5; human)